GML (glycosylphosphatidylinositol anchored molecule like protein)
Signalling relations curated in SPIKE. Organism: Homo sapiens.

Upstream: TP53 activates (+) GML by transcription regulation. Automated transfer [Riley 2008, PMID 18431400]